CHRM1
Organism: Homo sapiens
Identifier: P11229
Protein name: Muscarinic acetylcholine receptor M1

Regulation collected from pathway and interaction resources:
CHAT+SLC10A4 complex acts on CHRM1 [CellChatDB, CellPhoneDB; PMID 25176177, 33674322]
CHAT+SLC18A3 complex acts on CHRM1 [CellChatDB, CellPhoneDB; PMID 25176177, 33674322]
CHAT+SLC5A7 complex acts on CHRM1 [CellChatDB, CellPhoneDB; PMID 25176177, 33674322]
GNAI2 (Guanine nucleotide-binding protein G(i) subunit alpha-2) acts on CHRM1 [CellTalkDB, EMBRACE, Fantom5, HPRD, Ramilowski2015, SPIKE, iTALK; PMID 8190105, 16189514]
Signalling regulators without a cited paper, each activates CHRM1: CHAT [HPMR, Wang]; EDN1 [KEGG, Wang]; FGFR3 [Cui2007, Wang]; GHRL, KNG1, NPY, OXT, SST [KEGG]; GRK2, JUN, SP1 [Wang]
Signalling regulators without a cited paper, each acts on CHRM1: CHAT [CellPhoneDB]
hsa-miR-107 targets the mRNA of CHRM1 [miRTarBase; PMID 23423139]
187 acts on CHRM1 [Guide2Pharma; PMID 7651370, 9224827]
Binding partners, no direction known: GNB1 [HINT, Wang; PMID 31073061]; GPRASP1 [HINT, HPRD, InnateDB, LMPID; PMID 15086532, 15452121, 23441177]; GPRASP2 [HPRD, LMPID; PMID 15086532, 23441177]; RGS2 [CA1, Cui2007, Wang; PMID 14976183]

Intercellular roles and location: cell surface, cell surface ligand, extracellular, intracellular, plasma membrane, plasma membrane transmembrane, receptor, transmembrane